L-arginine + ADP + phosphate + H(+) = L-citrulline + NH4(+) + ATP
Rhea reaction RHEA:79571

Left side:
- L-arginine [L-argininium(1+)]: CHEBI:32682; formula C6H15N4O2, charge 1; SMILES NC(=[NH2+])NCCC[C@H]([NH3+])C(=O)[O-]
- ADP [ADP(3−)]: CHEBI:456216; formula C10H12N5O10P2, charge -3; SMILES Nc1ncnc2c1ncn2[C@@H]1O[C@H](COP(=O)([O-])OP(=O)([O-])[O-])[C@@H](O)[C@H]1O
- phosphate [hydrogenphosphate]: CHEBI:43474; formula HO4P, charge -2; SMILES O=P([O-])([O-])O
- H(+) [hydron]: CHEBI:15378; formula H, charge 1; SMILES [H+]
Right side:
- L-citrulline [L-citrulline zwitterion]: CHEBI:57743; formula C6H13N3O3, charge 0; SMILES NC(=O)NCCC[C@H]([NH3+])C(=O)[O-]
- NH4(+) [ammonium]: CHEBI:28938; formula H4N, charge 1; SMILES [NH4+]
- ATP [ATP(4−)]: CHEBI:30616; formula C10H12N5O13P3, charge -4; SMILES Nc1ncnc2c1ncn2[C@@H]1O[C@H](COP(=O)([O-])OP(=O)([O-])OP(=O)([O-])[O-])[C@@H](O)[C@H]1O
Reaction SMILES (left to right): NC(=[NH2+])NCCC[C@H]([NH3+])C(=O)[O-].NC1=NC=NC2=C1N=CN2[C@@H]1O[C@H](COP(=O)([O-])OP(=O)([O-])[O-])[C@@H](O)[C@H]1O.O=P([O-])([O-])O.[H+]>>NC(=O)NCCC[C@H]([NH3+])C(=O)[O-].[H][N+]([H])([H])[H].NC1=NC=NC2=C1N=CN2[C@@H]1O[C@H](COP(=O)([O-])OP(=O)([O-])OP(=O)([O-])[O-])[C@@H](O)[C@H]1O
Status: approved, chemically balanced.

Enzymes curated in Swiss-Prot (1 proteins, 1 organisms):
- Thermococcus kodakarensis (strain ATCC BAA-918 / JCM 12380 / KOD1) (Pyrococcus kodakaraensis (strain KOD1)): arcE, Arginine synthetase ArcE (Q5JHM5; physiological direction left-to-right and right-to-left; experimental; PMID:38602916)

Literature: PMID:38602916
